Reaction: Retinol <-> 11-cis-Retinol (SABIO-RK)
Pathways: Retinol metabolism
KEGG Reaction: R02369
MetaNetX Reaction: MNXR147641
Rhea Reaction: 19141

Gallus gallus: enzyme. Source: Chicken retinas contain a retinoid isomerase activity that catalyzes the direct conversion of all-trans-retinol to 11-cis-retinol (PMID 16128572).
  Retinol => 11-cis-Retinol; tissue retina; cofactor Palmitoyl-CoA; rate law Michaelis-Menten; pH 8, 37 °C; Km(Retinol) 1.01e-05 M, concentration(Palmitoyl-CoA) 0.0001 M, Vmax 3.167e-09 mol s^-1 g^-1, concentration(Retinol) 0 to 5e-05 M, concentration(unknown compound) 1.33 mg/ml
  11-cis-Retinol => Retinol; tissue retina; cofactor Palmitoyl-CoA; rate law Michaelis-Menten; pH 8, 37 °C; concentration(Palmitoyl-CoA) 0.0001 M, concentration(unknown compound) 1.33 mg/ml, Vmax 2.333e-09 mol s^-1 g^-1, Km(11-cis-Retinol) 3.5e-05 M, concentration(11-cis-Retinol) 0 to 5e-05 M
  Retinol => 11-cis-Retinol; tissue retina; cofactor Palmitoyl-CoA; rate law Michaelis-Menten; pH 8, 37 °C; concentration(Retinol) 5e-05 M, concentration(Palmitoyl-CoA) 0 to 0.0001 M, Vmax 3.833e-09 mol s^-1 g^-1, concentration(unknown compound) 1.33 mg/ml, Km(Palmitoyl-CoA) 2.85e-05 M